Organism: Mus musculus
Source: miRTarBase
Content: experimentally tested microRNA to target interactions; genes are those of the organism named

Weak evidence from HITS-CLIP, PMID 21258322 (13):
- B4galnt2 (beta-1,4-N-acetyl-galactosaminyl transferase 2)
- Cadm2 (cell adhesion molecule 2)
- Eif4g2 (eukaryotic translation initiation factor 4, gamma 2)
- Gm10778 (predicted gene 10778)
- Gm5113 (predicted gene 5113)
- Klhdc9 (kelch domain containing 9)
- Lrrc39 (leucine rich repeat containing 39)
- Padi2 (peptidyl arginine deiminase, type II)
- Psmb11 (proteasome (prosome, macropain) subunit, beta type, 11)
- Sema6d (sema domain, transmembrane domain (TM), and cytoplasmic domain, (semaphorin) 6D)
- Slc12a8 (solute carrier family 12 (potassium/chloride transporters), member 8)
- Snhg11 (small nucleolar RNA host gene 11)
- Zfp287 (zinc finger protein 287)

Weak evidence from HITS-CLIP, PMID 23142080 (3):
Zfp617, Onecut2, Syt11

Weak evidence from HITS-CLIP, PMID 25083871 (3):
- 0610030E20Rik (RIKEN cDNA 0610030E20 gene)
- Fubp1 (far upstream element (FUSE) binding protein 1)
- Zfp300 (zinc finger protein 300)

microRNA: mmu-miR-3092-3p
